Pathway figure: MWCNTg promote the EMT through the TGF-Beta-mediated Akt/GSK-3B/SNAIL-1 pathway
Paper: Multi-walled carbon nanotubes directly induce epithelial-mesenchymal transition in human bronchial epithelial cells via the TGF-β-mediated Akt/GSK-3β/SNAIL-1 signalling pathway. Manuela Polimeni, et al. Part Fibre Toxicol. 2016;13:27. PMC4890337, Fig. 10
Possible Homo sapiens genes, matched automatically to the figure's text: TGFA, CDH1, CTNNB1

Caption: MWCNTg promote the EMT through the TGF-β-mediated Akt/GSK-3β/SNAIL-1 pathway. Normally, GSK-3β-mediated phosphorylation of nuclear SNAIL-1 mediates its subsequent degradation (a). MWCNTg stimulate in BEAS-2B cells TGF-β secretion, Akt activation and GSK-3β inhibition, which induces nuclear SNAIL-1 and its transcriptional activity. Contemporarily, GSK-3β inactivation stabilizes cytoplasmic β-catenin, which translocates to the nucleus contributing to keep “turned on” the EMT program (b)
